DEGs related to fatty acid degradation and PPARA signaling pathway between APFL and AP
RNA sequence analysis of rat acute experimental pancreatitis with and without fatty liver: a gene expression profiling comparative study. Qian Wang, et al. Sci Rep. 2017;7:734. PMC5429720, F6

DEGs related to fatty acid degradation and PPARα signaling pathway between APFL and AP. KEGG pathway maps for (a) fatty acid degradation pathway (ko00071) and (b) PPARα signaling pathway (ko03320). Up-regulated genes are marked with red borders and down-regulated genes with green borders. Non-change genes are marked with black borders. Physiological function of the peroxisome proliferator activated receptors (PPARs) is shown in (c).

Possible Homo sapiens genes, matched automatically to the figure's text: ESD, TH, PPARG
